Drug: Resocortol (INN)
KEGG drug D08476

[Properties]
Formula: C22H32O4
Exact mass: 360.2301
Mol weight: 360.49

[Efficacy]
Anti-inflammatory, Glucocorticoid receptor agonist

[Targets]
NR3C1 (GR)

[Pathways of the targets]
Neuroactive ligand-receptor interaction (hsa04080)

[Class]
Anti-inflammatory
DG01955  Corticosteroid
DG02068  Glucocorticoid

[Classification]
Drug groups > Anti-inflammatory > DG01955  Corticosteroid > DG02068  Glucocorticoid > DG01545  Resocortol
Target-based classification of drugs > Nuclear receptors > Estrogen like receptors > 3-Ketosteroid receptor > NR3C1 (GR)

[Comment]
Chemical structure group: DG01545

[Cross-references]
CAS: 76675-97-3
PubChem: 96025162
LigandBox: D08476
